Organism: Homo sapiens
Source: CORUM
Cell line: HEK293 cells
Purification: confocal microscopy
Reference: PMID 12446722

Subunits (2):
- RAMP2 (receptor activity modifying protein 2): Receptor activity-modifying protein 2
- CALCR (calcitonin receptor): Calcitonin receptor

Complex: CALCR-RAMP2 complex
Amylin is a 37-amino acid peptide hormone mainly produced in the pancreatic beta cells and cosecreted with insulin in response to ingested nutrients. The hormone has a well-established role as a satiety signal, an effect that is mediated via direct action on amylin receptors in specific areas of the brain. Amylin is also an efficacious inhibitor of gastric emptying, which further facilitates satiation, and may suppress glucagon secretion via central mechanisms. Amylin receptors are not selectively activated by amylin alone and interact indiscriminately with other hormones of similar structure (i.e., calcitonin, calcitonin gene-related peptide, and adrenomedullin (PMID: 33488526).
Synonyms: CTR-RAMP2 complex; Amylin receptor 2
Functions: cAMP biosynthetic process; G protein-coupled receptor signaling pathway; gastric emptying; glucagon secretion; amylin receptor 2 signaling pathway
Drugs: Pramlintide has pharmacological properties comparable to human amylin, but with enhanced stability (PMID: 33488526). Salmon calcitonin is a dual amylin and calcitonin receptor agonist with effects related to activity at both receptors (PMID: 35353712).
